RIC8A (Homo sapiens): relations recorded in Comparative Toxicogenomics Database
This database curates links between chemicals and genes. Its gene-to-gene pairs are inferred by rule, often only because both genes are linked to the same chemical, so the cited papers may not show a direct effect.

RIC8A has its expression controlled by INS [PMID 28628672].
RIC8A is affected by 2,2',4,4'-Tetrabromodiphenyl ether [PMID 31675489]; 2,4,6-tribromophenol [PMID 31675489]; 2,4-dibromophenyl 2,4,6-tribromophenyl ether [PMID 31675489]; 3-isobutyl-1-methyl-7H-xanthine [PMID 28628672]; Arsenic [PMID 25304211]; CH-223191 [PMID 28655636]; Cuprizon [PMID 34122009]; FR900359 [PMID 37730182]; aflatoxin B1 [PMID 27153756]; aristolochic acid A [PMID 33212167]; benzatropine [PMID 34122009]; benzene [PMID 19162166]; benzo[a]pyrene [PMID 27901495]; bisphenol A [PMID 26364221, 30816183, 32528016, 33670352]; bisphenol F [PMID 28628672, 34186270]; caffeine [PMID 35688186]; cannabidiol [PMID 34122009]; chloropicrin [PMID 26352163]; clozapine [PMID 34122009]; coumarin [PMID 35688186]; cyclosporin A [PMID 27989131]; decabromodiphenyl ether [PMID 31675489]; dexamethasone [PMID 28628672]; disodium selenite [PMID 18175754]; indometacin [PMID 28628672].
RIC8A is affected by ivermectin [PMID 32959892]; lead(0) [PMID 19921347]; leflunomide [PMID 28988120]; ozone [PMID 35430440]; paracetamol [PMID 22230336]; valproic acid [PMID 29154799].